Automatic matches of the figure's words to Homo sapiens gene names (unchecked): HSPA5, EIF2AK3, DDIT3

Caption: UPR signaling preserves ER function and glucose-stimulated insulin secretion (GSIS). Nutrient stimuli and insulin resistance combine to increase the transcription and translation of proinsulin mRNA. The increased biosynthetic load of proinsulin requires UPR signaling for cellular adaptation and maintenance of polypeptide folding within the ER. Excessive biosynthetic load on the ER or genetic defects in UPR signaling, for example Perk-null or eIF2α Ser51Ala mutations, cause ER stress, increase interaction of misfolded proinsulin with BiP, and reduce secretory granule biogenesis. As a consequence, the pool of secretory granules is depleted, and the capacity for GSIS is lost. Humans with polymorphisms that reduce the capacity for protein folding or ER stress signaling may be predisposed to β-cell failure and development of diabetes.
Paper: The Unfolded Protein Response: A Pathway That Links Insulin Demand with β-Cell Failure and Diabetes. Donalyn Scheuner, et al. Endocr Rev. 2008 May;29(3):317-333. PMC2528859, Figure 5
Pathway figure: UPR signaling preserves ER function and glucose-stimulated insulin secretion (GSIS)
